oleate β-oxidation (reductase-dependent, yeast)

Organisms with evidence: Saccharomyces cerevisiae
Source: MetaCyc

Steps:
1. (3E,5Z)-tetradeca-3,5-dienoyl-CoA <=> (2E,4E)-tetradeca-2,4-dienoyl-CoA (EC 5.3.3.21; RXN-14714)
   enzyme: Δ3,5-Δ2,4-dienoyl-CoA isomerase [Saccharomyces cerevisiae], encoded by DCI1 (YOR180C); located in peroxisome
2. (2E,4E)-tetradeca-2,4-dienoyl-CoA + NADPH + H+ => (3E)-tetradec-3-enoyl-CoA + NADP+ (EC 1.3.1.124; RXN-14715)
   enzyme: 2,4-dienoyl-CoA reductase [Saccharomyces cerevisiae], encoded by SPS19 (YNL202W)
3. (3E)-tetradec-3-enoyl-CoA <=> (2E)-tetradec-2-enoyl-CoA (EC 5.3.3.8; RXN-14716)
   enzyme: Δ3-Δ2-enoyl-CoA isomerase [Saccharomyces cerevisiae], encoded by ECI1 (YLR284C)

Genes (3): DCI1, SPS19, ECI1

Identifier: PWY-7307
Synonyms: oleate β-oxidation (reductase-dependent, yeast)
Pathway class: Fatty Acid Degradation
Linked pathways: (3E,5Z)-tetradeca-3,5-dienoyl-CoA -> oleate beta-oxidation (thioesterase-dependent, yeast); (2E)-tetradec-2-enoyl-CoA -> fatty acid beta-oxidation VII (yeast peroxisome)
Expected taxonomic range: Fungi
